CTF18-CTF8-DCC1 complex

Organism: Homo sapiens

Subunits
Chromosome transmission fidelity protein 18 homolog (CHTF18, UniProt Q8WVB6). Chromosome cohesion factor involved in sister chromatid cohesion and fidelity of chromosome transmission. Component of one of the cell nuclear antigen loader complexes, CTF18-replication factor C (CTF18-RFC), which consists of CTF18, CTF8, DCC1, RFC2, RFC3, RFC4 and RFC5. The CTF18-RFC complex binds to single-stranded and primed DNAs and has weak ATPase activity that is stimulated by the presence of primed DNA, replication protein A (RPA) and by proliferating cell nuclear antigen (PCNA). The CTF18-RFC complex catalyzes the ATP-dependent loading of PCNA onto primed and gapped DNA. It also interacts with and stimulates DNA polymerase POLH.
Sister chromatid cohesion protein DCC1 (DSCC1, UniProt Q9BVC3). Loads PCNA onto primed templates regulating velocity, spacing and restart activity of replication forks. May couple DNA replication to sister chromatid cohesion through regulation of the acetylation of the cohesin subunit SMC3.